Reaction: H(+) + 17alpha-hydroxypregn-4-en-3,11,20-trione-21-al + NADPH = NADP(+) + cortisone
Mass and charge balanced.
Compounds:
- H(+) (MNXM1; mnx:PROTON), H, charge 1, SMILES [H+]
- 17alpha-hydroxypregn-4-en-3,11,20-trione-21-al (MNXM728907; chebi:78596), C21H26O5, charge 0, SMILES C[C@]12CCC(=O)C=C1CC[C@@H]1[C@@H]2C(=O)C[C@@]2(C)[C@H]1CC[C@]2(O)C(=O)C=O
- NADPH (MNXM738702; chebi:57783), C21H26N7O17P3, charge -4, SMILES NC(=O)C1=CN([C@@H]2O[C@H](COP(=O)([O-])OP(=O)([O-])OC[C@H]3O[C@@H](N4C=NC5=C4N=CN=C5N)[C@H](OP(=O)([O-])[O-])[C@@H]3O)[C@@H](O)[C@H]2O)C=CC1
- NADP(+) (MNXM5; chebi:58349), C21H25N7O17P3, charge -3, SMILES NC(=O)C1=CC=C[N+]([C@@H]2O[C@H](COP(=O)([O-])OP(=O)([O-])OC[C@H]3O[C@@H](N4C=NC5=C4N=CN=C5N)[C@H](OP(=O)([O-])[O-])[C@@H]3O)[C@@H](O)[C@H]2O)=C1
- cortisone (MNXM731048; chebi:16962), C21H28O5, charge 0, SMILES C[C@]12CCC(=O)C=C1CC[C@@H]1[C@@H]2C(=O)C[C@@]2(C)[C@H]1CC[C@]2(O)C(=O)CO

The same reaction in each source database:
- SABIO-RK: H+ + NADPH + 21-Dehydrocortisone = NADP+ + Cortisone

Names: 21-hydroxysteroid dehydrogenase (NADP(+))
EC numbers: 1.1.1.151 (21-hydroxysteroid dehydrogenase (NADP(+)))
Source identifiers: SABIO-RK 11542
MetaNetX MNXR130583
